# Rab GDP dissociation inhibitor
KEGG ortholog K17255
Symbol: GDI1_2

[Diseases]
X-linked intellectual developmental disorder (H00480)

[Functional classification]
KEGG Orthology (KO) > Brite Hierarchies > Protein families: signaling and cellular processes > Exosome
Exosome > Exosomal proteins > Proteins found in most exosomes

[Genes in model organisms]
Homo sapiens (human): GDI1, GDI2
Mus musculus (house mouse): Gdi1, Gdi2
Drosophila melanogaster (fruit fly): Gdi
Caenorhabditis elegans (nematode): gdi-1
Saccharomyces cerevisiae (budding yeast): GDI1
Arabidopsis thaliana (thale cress): GDI1, GDI2, GDI
Rattus norvegicus (rat): Gdi1, Gdi2
Danio rerio (zebrafish): gdi2, gdi1, zgc:112334
Schizosaccharomyces pombe (fission yeast): gdi1
Oryza sativa japonica (Japanese rice): 4332418, 4338357, 4338812, 4342895

[References]
Li X et al. The hematopoiesis-specific GTP-binding protein RhoH is GTPase deficient and modulates activities of other Rho GTPases by an inhibitory function. Mol Cell Biol 22:1158-71 (2002) doi:10.1128/MCB.22.4.1158-1171.2002
Luan P et al. A new functional domain of guanine nucleotide dissociation inhibitor (alpha-GDI) involved in Rab recycling. Traffic 1:270-81 (2000) doi:10.1034/j.1600-0854.2000.010309.x
